OptFlux repository model iAI549: Cofactor and Prosthetic Group Biosynthesis
Organism: an organism that the file does not name
5 reactions and 4 genes.

- 1 Aminopropan 2 ol + adenosyl cobyric acid ⇌ Adenosyl cobinamide + H2O in the cytosol. Adenosylcobinamide hydrolase, encoded by 413.
- GDP + H + D Mannose 1 phosphate → GDP D mannose + Phosphate in the cytosol. mannose 1 phosphate guanylyltransferase GDP (EC 2.7.7.22), encoded by 75.
- N1 5 Phospho alpha D ribosyl 5 6 dimethylbenzimidazole + H2O → Phosphate + N1 alpha D ribosyl 5 6 dimethylbenzimidazole in the cytosol. alpha ribazole 5 phosphatase, encoded by 168.
- Hydroxymethylbilane → H2O + Uroporphyrinogen III in the cytosol. uroporphyrinogen III synthase (EC 4.2.1.75), encoded by 412.
- 2 S Adenosyl L methionine + Uroporphyrinogen III → 2 S Adenosyl L homocysteine + 2 H + dihydrosirohydrochlorin in the cytosol. uroporphyrinogen methyltransferase (EC 2.1.1.107), encoded by 412.

Genes: 413, 75, 168, 412